Possible Homo sapiens genes, matched automatically to the figure's text: AN, PDGFRA, HK1, OAT, MYLK, RELA, RELB, RAC1, TNF, CDC42, TRAF2, INS, TRADD, FADD, MAFA

Caption: Mechanisms of β-cell dedifferentiation. (A) Reduced expression of raptor-induced suppression of the mTORC1 signaling pathway increased the expressions of β-cell-specific disallowed genes (e.g. Hk1, Dlk1, Pdgfra, Oat, and Mylk). (B) Stress is a major contributor to β-cell dedifferentiation via activating Nf-κB signaling, which compromises β-cell identity and thus decreases insulin secretion. (C) The JNK pathway is activated under diabetic conditions such as stress and cytokine release, accompanied by Pdx1 nuclear translocation and suppression of insulin and GLUT2 gene expression. (D) The p38 MAPK pathway mediates the degradation of endogenous MafA during hyperglycemia. The dotted and solid boxes represent signaling pathway inhibition and activation, respectively. 4E-BP1, 4E binding protein 1; eIF4F, eukaryotic initiation factor 4F; Hk1, hexokinase 1; Oat:,ornithine aminotransferase; Pdgfrα, platelet-derived growth factor receptor α; Mylk, myosin light chain kinase; IKK, IκB kinase; IκB, nuclear factor-kappaB inhibitor alpha; NIK, Nf-κB inducing kinase; RTK, receptor tyrosine kinases; TNF, tumor necrosis factor; TRAF2, TNF receptor-associated factor 2; RIP1, receptor-interacting protein1; MEK, MAPK kinase; MEKK, MEK kinase; TRADD, TNFR1-associated death domain-containing protein; FADD, Fas-associated death domain-containing protein; TAK-1, TGF-beta-activating kinase 1.
Paper: Targeting β-cell dedifferentiation and transdifferentiation: opportunities and challenges. Wenrui Wang, et al. Endocr Connect. 2021 Aug 1;10(8):R213-R228. PMC8428079, F2
Pathway figure: Targeting Beta-cell dedifferentiation and transdifferentiation: opportunities and challenges
